An enzyme

## Reaction
- Hydrolysis of proteins, including elastin. Preferential cleavage: Ala!

The enzyme described above: pancreatic elastase
EC 3.4.21.36
Class: Hydrolases > Acting on peptide bonds (peptidases) > Serine endopeptidases
Also called: pancreatopeptidase E; pancreatic elastase I; elastase; elaszym; serine elastase

## Comment
- Formed by activation of proelastase from mammalian pancreas by trypsin. In peptidase family S1 (trypsin family). Formerly included in EC 3.4.21.11

## Orthologs
- pancreatic elastase I (CELA1, K01326): human CELA1

## History
- EC 3.4.21.36 created 1981 (EC 3.4.4.7 created 1961, transferred 1972 to EC 3.4.21.11 created 1972, part incorporated 1984)

## References
- Shotton DM. Elastase. Methods Enzymol 19:113-140 (1970)
- Harper JW et al. Active site mapping of the serine proteases human leukocyte elastase, cathepsin G, porcine pancreatic elastase, rat mast cell proteases I and II. Bovine chymotrypsin A alpha, and Staphylococcus aureus protease V-8 using tripeptide thiobenzyl ester substrates. Biochemistry 23:2995-3002 (1984) PMID:6380580
- Kawashima I et al. Characterization of pancreatic elastase II cDNAs: two elastase II mRNAs are expressed in human pancreas. DNA 6:163-72 (1987) PMID:3646943
- Bieth JG et al. Investigation of the active center of rat pancreatic elastase. Biochim Biophys Acta 994:64-74 (1989) PMID:2909256
- Bode W et al. Human leukocyte and porcine pancreatic elastase: X-ray crystal structures, mechanism, substrate specificity, and mechanism-based inhibitors. Biochemistry 28:1951-63 (1989) PMID:2655701
